Illustration depicting the formation and fate of hybrid cells
Small Molecule Targeting Immune Cells: A Novel Approach for Cancer Treatment. Shilpi Singh, et al. Biomedicines. 2023 Oct;11(10):2621. PMC10604364, F3

Illustration depicting the formation and fate of hybrid cells. Left panel: Several factors induce the fusion of tumor cells with fibroblast, mesenchymal stem cells, and immune cells. Most hybrid cells die and form metastases; some can enter a state of dormancy. Right panel: Tumor hybrid cells: potential therapeutic targets for small molecules. Wnt/β-catenin signaling pathway; MMP-9, matrix metalloproteinase 9; TLR4, Toll-like receptor 4.

Possible Homo sapiens genes, matched automatically to the figure's text: MSC, CTNNB1, TLR4
